Relations of Homo sapiens DGKQ in Recon X, through Pathway Commons
Pathway Commons derived these pairs by rule from the database's reactions. Any PMIDs belong to those reactions, and may not test the pair.

DGKQ catalyses a step that follows the step catalysed by AGPAT1; AGPAT2; AGPAT4; AGPAT5; GPAT4; LPL [PMID 1969408]; MOGAT1; MOGAT2; PLCB3 [PMID 1333955, 1374290, 1376928, 1599430, 1644792, 1705565 and 40 more]; PLCB4 [PMID 1333955, 1644792, 2167438, 2175712, 2550068, 2841328 and 32 more]; PLCD1 [PMID 1333955, 1644792, 2167438, 2175712, 2550068, 2841328 and 33 more]; PLCD3 [PMID 1333955, 1644792, 2167438, 2175712, 2550068, 2841328 and 32 more]; PLCD4 [PMID 1644792, 2167438, 7607669, 7612006, 7633416, 7789993 and 16 more]; PLCE1 [PMID 1333955, 1644792, 2167438, 2175712, 2550068, 2841328 and 32 more]; PLCG1 [PMID 1333955, 1644792, 2167438, 2175712, 2550068, 2841328 and 32 more]; PLCG2 [PMID 1333955, 1374290, 1376928, 1599430, 1644792, 1705565 and 41 more]; PLCH1 [PMID 1333955, 1644792, 2167438, 2175712, 2550068, 2841328 and 32 more]; PLCH2 [PMID 1333955, 1644792, 2167438, 2175712, 2550068, 2841328 and 32 more]; PLCL1 [PMID 1644792, 2167438, 7607669, 7612006, 7633416, 7789993 and 16 more]; PLCXD2 [PMID 1644792, 2167438, 7607669, 7612006, 7633416, 7789993 and 16 more]; PLCZ1 [PMID 1333955, 1644792, 2167438, 2175712, 2550068, 2841328 and 32 more]; PLD2 [PMID 3135804, 9395408, 9582313, 11182251]; SGMS1 [PMID 14685263, 17449912].
DGKQ catalyses a step that precedes the step catalysed by CDS1 [PMID 9115637]; CEPT1; CHPT1; DGAT1 [PMID 11481335]; DGAT2 [PMID 11481335]; LPL [PMID 1969408]; PLD2 [PMID 3135804, 11182251]; SELENOI.
DGKQ controls consumption of diglyceride; phosphatidate(2-).
DGKQ controls production of diglyceride; phosphatidate(2-).